EC 1.6.3.5: renalase

Other names: alpha-NAD(P)H oxidase/anomerase
Class: Oxidoreductases (EC 1.-.-.-) > Acting on NADH or NADPH (EC 1.6.-.-) > With oxygen as acceptor (EC 1.6.3.-)
Reaction catalysed:
- 1,2-dihydro-beta-NAD + O2 + H(+) = H2O2 + NAD(+)
- 1,2-dihydro-beta-NADP + O2 + H(+) = H2O2 + NADP(+)
- 1,6-dihydro-beta-NAD + O2 + H(+) = H2O2 + NAD(+)
- 1,6-dihydro-beta-NADP + O2 + H(+) = H2O2 + NADP(+)
Rhea reactions: 1,2-dihydro-beta-NAD + O2 + H(+) = H2O2 + NAD(+) (RHEA:40395); 1,2-dihydro-beta-NADP + O2 + H(+) = H2O2 + NADP(+) (RHEA:40399); 1,6-dihydro-beta-NAD + O2 + H(+) = H2O2 + NAD(+) (RHEA:47996); 1,6-dihydro-beta-NADP + O2 + H(+) = H2O2 + NADP(+) (RHEA:48000)
Comments:
- Renalase, previously thought to be a hormone, is a flavoprotein secreted into the blood by the kidney that oxidizes the 1,2-dihydro-and 1,6-dihydro- isomeric forms of beta-NAD(P)H back to beta-NAD(P)(+).
- These isomeric forms, generated by non-specific reduction of beta-NAD(P)(+) or by tautomerization of beta-NAD(P)H, are potent inhibitors of primary metabolism dehydrogenases and pose a threat to normal respiration.
Cofactors recorded on its proteins: FAD (5)

Swiss-Prot proteins (5 in 5 organisms):
- Homo sapiens (Human): RNLS (Q5VYX0)
- Mus musculus (Mouse): Rnls (A7RDN6)
- Pseudomonas savastanoi pv. phaseolicola (strain 1448A / Race 6) (Pseudomonas syringae pv. phaseolicola (strain 1448A / Race 6)): PSPPH_1014 (Q48MT7)
- Pseudomonas syringae pv. tomato (strain ATCC BAA-871 / DC3000): PSPTO_1126 (Q888A4)
- Rattus norvegicus (Rat): Rnls (Q5U2W9)
